EC 3.4.23.47: HIV-2 retropepsin (BRENDA) (part 2 of 2)

kcat:
- 0.000025 s-1 for DKELYPLTSL (pH 5.6, 37°C); Human immunodeficiency virus 2 [Toezser 1991]
- 0.0000333 s-1 for VLQNYPIVQ (pH 5.6, 37°C); Human immunodeficiency virus 2 [Bagossi 1998]
- 0.00005 s-1 for RPQNFLQSRP (pH 5.6, 37°C); Human immunodeficiency virus 2 [Toezser 1991]
- 0.0001 s-1 for CTLNFPISP (pH 5.6, 37°C); Human immunodeficiency virus 2 [Toezser 1991]
- 0.000183 s-1 for KPRNFPVAQV (pH 5.6, 37°C); Human immunodeficiency virus 2 [Toezser 1991]
- 0.000217 s-1 for IPFAA-AQQRK (pH 5.6, 37°C); Human immunodeficiency virus 2 [Toezser 1991]
- 0.00025 s-1 for KARVL-AEAMS (pH 5.6, 37°C); Human immunodeficiency virus 2 [Toezser 1991]
- 0.000267 s-1 for AETFYVDGAA (pH 5.6, 37°C); Human immunodeficiency virus 2 [Toezser 1991]
- 0.000333 s-1 for IRKILFLDG (pH 5.6, 37°C); Human immunodeficiency virus 2 [Toezser 1991]
- 0.000333 s-1 for KARLM AEALK (pH 5.6, 37°C); Human immunodeficiency virus 2 [Toezser 1991]
- 0.000333 s-1 for MSLNLPVAKV (pH 5.6, 37°C); Human immunodeficiency virus 2 [Toezser 1991]
- 0.00055 s-1 for EKGGNYPVQHV (pH 5.6, 37°C); Human immunodeficiency virus 2 [Toezser 1991]
- 0.000717 s-1 for RGLAAPQFSL (pH 5.6, 37°C); Human immunodeficiency virus 2 [Toezser 1991]
- 0.000967 s-1 for L-threonyl-L-alanyl-L-threonyl-L-isoleucyl-L-methionyl-L-methionyl-L-glutaminyl-L-arginylglycyl-L-asparagine (pH 5.6, 37°C); Human immunodeficiency virus 2 [Toezser 1991]
- 0.0011 s-1 for VSQLYPIVQ (pH 5.6, 37°C); Human immunodeficiency virus 2 [Bagossi 1998]
- 0.00167 s-1 for Ac-Tyr-Arg-Ala-Arg-Val-Phe Nph-Val-Arg-Ala-Ala-Lys (pH 4.7, 37°C); Human immunodeficiency virus 2 [Griffiths 1994]
- 0.00172 s-1 for VSQNYPIVQ (pH 5.6, 37°C); Human immunodeficiency virus 2 [Toezser 1991]
- 0.00213 s-1 for VSQNYPIVQ (pH 5.6, 37°C); Human immunodeficiency virus 2 [Bagossi 1998]
- 0.00283 s-1 for AETFYVDGAA (pH 5.6, 37°C); Human immunodeficiency virus 2 [Toezser 1991]
- 0.00303 s-1 for VSQNYPLVQ (pH 5.6, 37°C); Human immunodeficiency virus 2 [Bagossi 1998]
- 0.00722 s-1 for Lys-Ala-Arg-Ile-Nle-Nph-Glu-Ala-Nle-NH2 (pH 4.7, 37°C); Human immunodeficiency virus 2 [Griffiths 1994]
- 0.00917 s-1 for EKGGNYPVQHV (pH 5.6, 37°C); Human immunodeficiency virus 2 [Toezser 1991]
- 0.0117 s-1 for KPRNFPVAQV (pH 5.6, 37°C); Human immunodeficiency virus 2 [Toezser 1991]
- 0.06 s-1 for VLQNYPIVQ (pH 5.6, 37°C); Human immunodeficiency virus 2 [Tie 2012]
- 0.16 s-1 for VVQNYPIVQ (pH 5.6, 37°C); Human immunodeficiency virus 2 [Tie 2012]
- 0.3 s-1 for IPFAAAQQRK (pH 5.6, 37°C); Human immunodeficiency virus 2 [Tie 2012]
- 0.3 s-1 for KARLMAEALK (pH 5.6, 37°C); Human immunodeficiency virus 2 [Tie 2012]
- 0.4 s-1 for VSQLYPIVQ (pH 5.6, 37°C); Human immunodeficiency virus 2 [Tie 2012]
- 2.6 s-1 for VSQVYPIVQ (pH 5.6, 37°C); Human immunodeficiency virus 2 [Tie 2012]
- 3 s-1 for NH2-ATLNFPSPW-COOH (pH 5.5, 37°C); Human immunodeficiency virus 2 [Rose 1993]
- 4.33 s-1 for NH2-ATLNFPSPW-COOH (pH 5.5, 37°C, mutant K7Q); Human immunodeficiency virus 2 [Rose 1993]
- 5.3 s-1 for Lys-Ala-Arg-Val-Nle-p-nitrophenylalanine-Glu-Ala-Nle-NH2; Human immunodeficiency virus 2 [Brower 2008]
- 5.6 s-1 for Lys-Ala-Arg-Val-Nle-(4-nitrophenylalanine)-Glu-Ala-Nle (mutant E37K2, pH 5.0, 28°C); Human immunodeficiency virus 2 [Louis 2009]
- 6.4 s-1 for Lys-Ala-Arg-Val-Nle-(4-nitrophenylalanine)-Glu-Ala-Nle (wild-type PR2, pH 5.0, 28°C); Human immunodeficiency virus 2 [Louis 2009]

kcat/KM:
- 0.2 mM-1 s-1 for VLQNYPIVQ (pH 5.6, 37°C); Human immunodeficiency virus 2 [Tie 2012]
- 0.8 mM-1 s-1 for VVQNYPIVQ (pH 5.6, 37°C); Human immunodeficiency virus 2 [Tie 2012]
- 1.1 mM-1 s-1 for IPFAAAQQRK (pH 5.6, 37°C); Human immunodeficiency virus 2 [Tie 2012]
- 10.8 mM-1 s-1 for VSQVYPIVQ (pH 5.6, 37°C); Human immunodeficiency virus 2 [Tie 2012]
- 2.3 mM-1 s-1 for KARLMAEALK (pH 5.6, 37°C); Human immunodeficiency virus 2 [Tie 2012]
- 3.3 mM-1 s-1 for VSQLYPIVQ (pH 5.6, 37°C); Human immunodeficiency virus 2 [Tie 2012]

Function:
- 77% of PR2 positions are structurally variable, meaning they exhibit different local conformations in PR2 structures, structural variability of the binding pocket and PR2-ligand interactions, ligand binding structure analysis, detailed overview. The catalytic position is D25A/B; Human immunodeficiency virus 2 [Triki 2018a]
- PR2 is an aspartic protease corresponding to a C2-symmetric homodimer of 99 residues in each monomer. The ligand binding site is located at the interface between the two monomers and includes the catalytic triplet, Asp-Thr-Gly, conserved in all aspartic proteases. Detection of structural local asymmetry in the PR2 dimer complexed with a diversified set of ligands, global structural asymmetry of PR2 dimers, overview; Human immunodeficiency virus 2 [Triki 2018c]
- comparison of the HIV-1 protease and HIV-2 protease binding pockets extracted from structures complexed with 12 ligands, overview; Human immunodeficiency virus 2 [Triki 2018b]
- evolution (HIV proteases PR1 and PR2 share only approximately 50% of sequence identity but they exhibit a similar global fold); Human immunodeficiency virus 2 [Triki 2018b]
- physiological function (HIV PR2 is essential for hydrolysing the viral Gag and the Gag-Pol precursor polyproteins during the maturation of infectious viral particles); Human immunodeficiency virus 2 [Triki 2018c]

Post-translational modification:
- proteolytic modification (self-processing of the immature progeny virus at the host cell membrane prior to virus budding, dimerization occurs before proteolytic cleavage); Human immunodeficiency virus 2 [Dunn 2004]

Variants:
- construction of HIV-2ROD9 molecular clones containing amino acid changes corresponding to wild-type HIV-1 amino acids (I32V, V47I, M76L, and I82V) either individually or together (clone PRDELTA4) and comparison of the phenotypic sensitivities (50% effective concentration [EC50]) of mutant and wild-type viruses to nine FDA-approved protease inhibitors, overview. Clone PRDELTA4 show protease inhibitor susceptibility equivalent to or greater than that of HIV-1 for all protease inhibitors; Human immunodeficiency virus 2 [Raugi 2016]
- construction of a hybrid gene with the viral reverse transcriptase, constuction of a hybrid comprising HIV-1 and HIV-2 retropepsin, overview; Human immunodeficiency virus 2 [Dunn 2004]
- D25N (inactive mutant forms a dimer); Human immunodeficiency virus 2 [Louis 2009]
- DELTA96-99 (dimer interface mutations such as a deletion of the C-terminal residues 96-99 (PR21-95), drastically increase the Kd. Deletion mutant consists predominantly of folded monomers. Addition of 2fold excess active-site inhibitor does not promote dimerization); Human immunodeficiency virus 2 [Louis 2009]
- E37K (mutation significantly retards autoproteolytic cleavage during expression. Mutant shows a higher dimer dissociation constant, Kd, compared to wild-type. Km and kcat values for substrate Lys-Ala-Arg-Val-Nle-(4-nitrophenylalanine)-Glu-Ala-Nle comparable to wild-type); Human immunodeficiency virus 2 [Louis 2009]
- I32V (site-directed mutagenesis, mutation analogous to wild-type HIV-1 protease sequence (EC 3.4.23.16). The mutation increases the susceptibility of HIV-2 to multiple protease inhibitors); Human immunodeficiency virus 2 [Raugi 2016]
- I82V (site-directed mutagenesis, mutation analogous to wild-type HIV-1 protease sequence (EC 3.4.23.16)); Human immunodeficiency virus 2 [Raugi 2016]
- K57L (site-directed mutagenesis, the mutation is experimentally introduced to help the crystallographic process); Human immunodeficiency virus 2 [Triki 2018a]
- M76L (site-directed mutagenesis, mutation analogous to wild-type HIV-1 protease sequence (EC 3.4.23.16). The mutation increases the susceptibility of HIV-2 to multiple protease inhibitors); Human immunodeficiency virus 2 [Raugi 2016]
- T26A (dimer interface mutations in the active site of PR2 drastically increase the Kd. T26A consists predominantly of folded monomers. Addition of 2fold excess active-site inhibitor promotes dimerization of mutant PR2T26A); Human immunodeficiency virus 2 [Louis 2009]
- V47A/D17N (passage of HIV-2MS with increasing concentrations of lopinavir selects mutations V47A and D17N in the HIV-2 protease gene. Introduction of both 17N and 47A either individually or together into HIV-2ROD molecular infectious clones shows that the single V47A substitution in HIV-2 results in a substantial reduction in susceptibility to lopinavir. This mutant retains wild-type susceptibility to other proteinase inhibitors and is hypersusceptible to atazanavir and saquinavir); Human immunodeficiency virus 2 [Masse 2007]
- V47I (site-directed mutagenesis, mutation analogous to wild-type HIV-1 protease sequence (EC 3.4.23.16). The mutation increases the susceptibility of HIV-2 to multiple protease inhibitors); Human immunodeficiency virus 2 [Raugi 2016]
- V47I/M76L/I32V/I82V (site-directed mutagenesis, mutation analogous to wild-type HIV-1 protease sequence (EC 3.4.23.16). The combination of the four amino acid changes in HIV-2 protease confers a pattern of protease inhibitor susceptibility comparable to that of HIV-1); Human immunodeficiency virus 2 [Raugi 2016]
- V71I, L90M, I89V (most frequently detected mutations within PR selected under antiretroviral drug therapy in a clinical cohort study with 25 patients treated with antiretroviral therapy); Human immunodeficiency virus 2 [Ruelle 2008]

Subunits:
- dimer; Human immunodeficiency virus 2 [Tong 1993, Bagossi 1998]
- dimer (2 * 22000, Western blotting); Human immunodeficiency virus 2 [Griffiths 1994]
- dimer (2 identical subunits, homodimer); Human immunodeficiency virus 2 [Chen 1994, Tong 1995, Lescar 1999]
- dimer (symmetrical dimer of 2 subunits); Human immunodeficiency virus 2 [Gustchina 1991]
- dimer (the HIV-2 retropepsin must form a homodimer in order to create a functional active site, dimerization occurs before proteolytic cleavage); Human immunodeficiency virus 2 [Dunn 2004]
- homodimer; Human immunodeficiency virus 2 [Triki 2018a, Triki 2018c]

Molecular weight:
- 22000 Da (2 * 22000, Western blotting); Human immunodeficiency virus 2 [Griffiths 1994]

pH optimum:
- 3 (enzyme undergoes autoproteolysis at pH 3 at the G35/I36 site); Human immunodeficiency virus 2 [Louis 2009]
- 4.7; Human immunodeficiency virus 2 [Griffiths 1994]
- 4.7 (assay at); Human immunodeficiency virus 2 [Dunn 2004]
- 5 (assay at); Human immunodeficiency virus 2 [Brower 2008, Louis 2009]
- 5.6 (assay at); Human immunodeficiency virus 2 [Bagossi 2005]
- 6 (assay at); Human immunodeficiency virus 2 [Alvarez 2006]

Temperature optimum:
- 25 °C (assay at); Human immunodeficiency virus 2 [Brower 2008]
- 28 °C (assay at); Human immunodeficiency virus 2 [Louis 2009]
- 30 °C (assay at); Human immunodeficiency virus 2 [Alvarez 2006]
- 37 °C (assay at); Human immunodeficiency virus 2 [Bagossi 2005]

Thermal stability:
- Tm: 60.5°C, binding of darunavir increases Tm by 14.8°C; Human immunodeficiency virus 2 [Louis 2009]

Stability:
- activity is lost during purification and storage; Human immunodeficiency virus 2 [Rose 1993]

Storage:
- -80°C, stored in 10 mM potassium phosphate, pH 7.5, containing 125 mM KCl and 0.0125% Tween 20; Human immunodeficiency virus 2 [Griffiths 1994]
- 4°C, phosphate buffer pH 6 and 50 mM NaCl, 72 h, no loss of activity; Human immunodeficiency virus 2 [Louis 2009]
- stored at -20°C without loss of activity; Human immunodeficiency virus 2 [Brower 2008]

Oxidation stability:
- inactivated after oxidation at the dimer interface, activity can be partly restored with methionine sulphoxide reductase; Human immunodeficiency virus 2 [Davis 2000, Davis 2002]

Crystal structure:
- analysis of 19 ligand-bound wild-type enzyme crystal structures, overview. Mutation K57L is experimentally introduced in 8 structures to help the crystallographic process; Human immunodeficiency virus 2 [Triki 2018a]
- crystallized by hanging drop method in complex with a reduced amide inhibitor, BI-LA-398; Human immunodeficiency virus 2 [Gustchina 1991, Rose 1993, Tong 1993, Chen 1994, Tong 1995, Bagossi 1998]
- crystals grown by hanging-drop vapor diffusion method, thin tetragonal prisms, space group P4(1)2(1)2 or P4(3)2(1)2 with a=b=62.6 A and c=115.8 A; Human immunodeficiency virus 2 [Tong 1995]
- in complex with inhibitor amprenavir, to 1.5 A resolution, and comparison with HIV-1 protease PR1M; Human immunodeficiency virus 2 [Tie 2012]
- molecular dynamics simulations in complerx with inhibitors amprenvir and darunavir; HIV-2 subtype A [Chen 2014]
- monoclinic crystals, vapor diffusion, hanging drops, P2(1) space group with a =36.76 A, b=58.44 A, c= 55.11 A and beta=91.20°; Human immunodeficiency virus 2 [Chen 1994]
- Phe-Val-Phe-psi-CH2NH-Leu-Glu-Ile-amide, space group P4(1) or P4(3), unit-cell parameters a=b=55.1 A, c=138.9 A; Human immunodeficiency virus 2 [Tong 1993]
- substrate binding pocket structure analysis; Human immunodeficiency virus 2 [Dunn 2004]

Cloning:
- BHK-21 (baby hamster kidney) cells and COS-7 cells are transfected with HIV-1 and HIV-2 protease and human poly(A)-binding protein 1; Human immunodeficiency virus 2 [Alvarez 2006]
- cloned and expressed in Escherichia coli BL21; Human immunodeficiency virus 2 [Tong 1993]
- cloned and expressed in Escherichia coli BL21(DE3); Human immunodeficiency virus 2 [Lescar 1999]
- cloned and expressed in Escherichia coli JM-101, F' and X90; Human immunodeficiency virus 2 [Rose 1993]
- cloned and sequenced; Human immunodeficiency virus 2 [Gustchina 1991]
- expressed in Escherichia coli; Human immunodeficiency virus 2 [Brower 2008, Louis 2009]
- genes constructed encode HIV-2 homodimeric and heterodimeric proteinases, expression in Escherichia coli K-12 strain MC1061; Human immunodeficiency virus 2 [Griffiths 1994]
- genetic organization, processing steps, expression of the viral enzyme in bacterial and yeast recombinant systems; Human immunodeficiency virus 2 [Dunn 2004]
- HIV protease PR2, sequence comparisons with PR1; Human immunodeficiency virus 2 [Triki 2018b]
- synthetic gene for HIV-2 protease constructed and expressed in Escherichia coli; Human immunodeficiency virus 2 [Chen 1994]

Purification:
- mutant K7Q, autoproteolysis; Human immunodeficiency virus 2 [Rose 1993]
- product of synthetic gene; Human immunodeficiency virus 2 [Chen 1994]
- purification of chemically synthesized enzyme; Human immunodeficiency virus 2 [Bagossi 2005]
- recombinant enzyme; Human immunodeficiency virus 2 [Rose 1993, Griffiths 1994]
- using anion-exchange Q-Sepharose column; Human immunodeficiency virus 2 [Brower 2008]

Renaturation:
- renaturation of purified chemically synthesized enzyme; Human immunodeficiency virus 2 [Bagossi 2005]

Application:
- drug development (HIV-2 protease is an important drug target); Human immunodeficiency virus 2 [Triki 2018a]
- medicine; Human immunodeficiency virus 2 [Lescar 1999]
- medicine (potential target for chemotherapy of virus infection and associated diseases, essential for maturation of infectious virions, development of drugs against the protease should be effective against HIV-2); Human immunodeficiency virus 2 [Wu 1990, Gustchina 1991, Toezser 1991, Rose 1993, Tong 1993, Griffiths 1994, Tong 1995]
- medicine (the HIV proteases are effective therapeutic targets for treating HIV infection because of the essential role in hydrolysing the viral Gag and Gag-Pol precursor polyprotein during infectious viral particle maturation); Human immunodeficiency virus 2 [Triki 2018b]
- medicine (the poly(A)-binding protein is known to be cleaved by several picornaviruses and caliciviruses. The results indicate that retroviruses such as HIV share the capacity to proteolyse poly(A)-binding protein); Human immunodeficiency virus 2 [Alvarez 2006]

Names used:
- the enzyme belongs to the peptidase family A2; Human immunodeficiency virus 2 [Dunn 2004]
- HIV-2 protease; Human immunodeficiency virus 2 [Bagossi 2005, Alvarez 2006, Brower 2008, Louis 2009, Cong 2018, Triki 2018a, Raugi 2016, Triki 2018b, Triki 2018c]
- HIV-2 proteinase; Human immunodeficiency virus 2 [Dunn 2004]
- human immunodeficiency virus 2 retropepsin; Human immunodeficiency virus 2 [Dunn 2004]
- PR; Human immunodeficiency virus 2 [Toezser 1991, Masse 2007, Ruelle 2008]
- PR2; Human immunodeficiency virus 2 [Louis 2009, Cong 2018, Triki 2018a, Raugi 2016, Triki 2018b, Triki 2018c]
- retroviral aspartic proteinase; Human immunodeficiency virus 2 [Bagossi 1998]
- retroviral proteinase; Human immunodeficiency virus 2 [Toezser 1991]

References:
[Wu 1990] Wu, J.C.; Carr, S.F.; Jarnagin, K.; Kirsher, S.; Barnett, J.; Chow, J.; Chan, H.W.; Chen, M.S.; Medzihradszky, D.; Yamashiro, D.; et al. Synthetic HIV-2 protease cleaves the GAG precursor of HIV-1 with the same specificity as HIV-1 protease (1990), Arch. Biochem. Biophys., 277, 306-311.
[Gustchina 1991] Gustchina, A.; Weber, I.T.; Wlodawer, A. Molecular modeling of the HIV-2 protease (1991), Adv. Exp. Med. Biol., 306, 549-553.
[Toezser 1991] Toezser, J.; Blaha, I.; Copeland, T.D.; Wondrak, E.M.; Oroszlan, S. Comparison of the HIV-1 and HIV-2 proteinases using oligopeptide substrates representing cleavage sites in Gag and Gag-Pol polyproteins (1991), FEBS Lett., 281, 77-80.
[Rose 1993] Rose, J.R.; Salto, R.; Craik, C.S. Regulation of autoproteolysis of the HIV-1 and HIV-2 proteases with engineered amino acid substitutions (1993), J. Biol. Chem., 268, 11939-11945.
[Tong 1993] Tong, L.; Pav, S.; Pargellis, C.; Do, F.; Lamarre, D.; Anderson, P.C. Crystal structure of human immunodeficiency virus (HIV) type 2 protease in complex with a reduced amide inhibitor and comparison with HIV-1 protease structures (1993), Proc. Natl. Acad. Sci. USA, 90, 8387-8391.
[Chen 1994] Chen, Z.; Li, Y.; Chen, E.; Hall, D.L.; Darke, P.L.; Culberson, C.; Shafer, J.A.; Kuo, L.C. Crystal structure at 1.9-A resolution of human immunodeficiency virus (HIV) II protease complexed with L-735,524, an orally bioavailable inhibitor of the HIV proteases (1994), J. Biol. Chem., 269, 26344-26348.
[Griffiths 1994] Griffiths, J.T.; Tomchak, L.A.; Mills, J.S.; Graves, M.C.; Cook, N.D.; Dunn, B.M.; Kay, J. Interactions of substrates and inhibitors with a family of tethered HIV-1 and HIV-2 homo- and heterodimeric proteinases (1994), J. Biol. Chem., 269, 4787-4793.
[Tong 1995] Tong, L.; Pav, S.; Mui, S.; Lamarre, D.; Yoakim, C.; Beaulieu, P.; Anderson, P.C. Crystal structures of HIV-2 protease in complex with inhibitors containing the hydroxyethylamine dipeptide isostere (1995), Structure, 3, 33-40.
[Bagossi 1998] Bagossi, P.; Cheng, Y.S.E.; Oroszlan, S.; Toezser, J. Comparison of the specificity of homo- and heterodimeric linked HIV-1 and HIV-2 proteinase dimers (1998), Protein Eng., 11, 439-445.
[Lescar 1999] Lescar, J.; Brynda, J.; Rezacova, P.; Stouracova, R.; Riottot, M.M.; Chitarra, V.; Fabry, M.; Horejsi, M.; Sedlacek, J.; Bentley, G.A. Inhibition of the HIV-1 and HIV-2 proteases by a monoclonal antibody (1999), Protein Sci., 8, 2686-2696.
[Davis 2000] Davis, D.A.; Newcomb, F.M.; Moskovitz, J.; Wingfield, P.T.; Stahl, S.J.; Kaufman, J.; Fales, H.M.; Levine, R.L.; Yarchoan, R. HIV-2 protease is inactivated after oxidation at the dimer interface and activity can be partly restored with methionine sulphoxide reductase (2000), Biochem. J., 346, 305-311.
[Davis 2002] Davis, D.A.; Newcomb, F.M.; Moskovitz, J.; Fales, H.M.; Levine, R.L.; Yarchoan, R. Reversible oxidation of HIV-2 protease (2002), Methods Enzymol., 348, 249-259.
[Dunn 2004] Dunn, B.M. Human immunodeficiency virus 2 retropepsin (2004), Handbook of Proteolytic Enzymes (Barrett, A. J. ; Rowlings, N. D. ; Woessner, J. F. , eds. ), 1, 154-157.
[Bagossi 2005] Bagossi, P.; Sperka, T.; Feher, A.; Kadas, J.; Zahuczky, G.; Miklossy, G.; Boross, P.; Toezser, J. Amino acid preferences for a critical substrate binding subsite of retroviral proteases in type 1 cleavage sites (2005), J. Virol., 79, 4213-4218.
[Alvarez 2006] Alvarez, E.; Castello, A.; Menendez-Arias, L.; Carrasco, L. HIV protease cleaves poly(A)-binding protein (2006), Biochem. J., 396, 219-226.
[Masse 2007] Masse, S.; Lu, X.; Dekhtyar, T.; Lu, L.; Koev, G.; Gao, F.; Mo, H.; Kempf, D.; Bernstein, B.; Hanna, G.J.; Molla, A. In vitro selection and characterization of human immunodeficiency virus type 2 with decreased susceptibility to lopinavir (2007), Antimicrob. Agents Chemother., 51, 3075-3080.
[Ruelle 2008] Ruelle, J.; Roman, F.; Vandenbroucke, A.T.; Lambert, C.; Fransen, K.; Echahidi, F.; Pierard, D.; Verhofstede, C.; Van Laethem, K.; Delforge, M.L.; Vaira, D.; Schmit, J.C.; Goubau, P. Transmitted drug resistance, selection of resistance mutations and moderate antiretroviral efficacy in HIV-2: analysis of the HIV-2 Belgium and Luxembourg database (2008), BMC Infect. Dis., 8, 21.
[Brower 2008] Brower, E.T.; Bacha, U.M.; Kawasaki, Y.; Freire, E. Inhibition of HIV-2 protease by HIV-1 protease inhibitors in clinical use (2008), Chem. Biol. Drug Des., 71, 298-305.
[Louis 2009] Louis, J.M.; Ishima, R.; Aniana, A.; Sayer, J.M. Revealing the dimer dissociation and existence of a folded monomer of the mature HIV-2 protease (2009), Protein Sci., 18, 2442-2453.
[Tie 2012] Tie, Y.; Wang, Y.F.; Boross, P.I.; Chiu, T.Y.; Ghosh, A.K.; Tozser, J.; Louis, J.M.; Harrison, R.W.; Weber, I.T. Critical differences in HIV-1 and HIV-2 protease specificity for clinical inhibitors (2012), Protein Sci., 21, 339-350.
[Chen 2014] Chen, J.; Liang, Z.; Wang, W.; Yi, C.; Zhang, S.; Zhang, Q. Revealing origin of decrease in potency of darunavir and amprenavir against HIV-2 relative to HIV-1 protease by molecular dynamics simulations (2014), Sci. Rep., 4, 6872.
[Cong 2018] Cong, Y.; Li, Y.; Jin, K.; Zhong, S.; Zhang, J.Z.H.; Li, H.; Duan, L. Exploring the reasons for decrease in binding affinity of HIV-2 against HIV-1 protease complex using interaction entropy under polarized force field (2018), Front. Chem., 6, 380 .
[Triki 2018a] Triki, D.; Fartek, S.; Visseaux, B.; Descamps, D.; Camproux, A.C.; Regad, L. Characterizing the structural variability of HIV-2 protease upon the binding of diverse ligands using a structural alphabet approach (2018), J. Biomol. Struct. Dyn., 37, 4658-4670 .
[Raugi 2016] Raugi, D.N.; Smith, R.A.; Gottlieb, G.S.; Gottlieb, G.S. Four amino acid changes in HIV-2 protease confer class-wide sensitivity to protease inhibitors (2016), J. Virol., 90, 1062-1069 .
[Triki 2018b] Triki, D.; Billot, T.; Visseaux, B.; Descamps, D.; Flatters, D.; Camproux, A.C.; Regad, L. Exploration of the effect of sequence variations located inside the binding pocket of HIV-1 and HIV-2 proteases (2018), Sci. Rep., 8, 5789 .
[Triki 2018c] Triki, D.; Cano Contreras, M.E.; Flatters, D.; Visseaux, B.; Descamps, D.; Camproux, A.C.; Regad, L. Analysis of the HIV-2 proteases adaptation to various ligands characterization of backbone asymmetry using a structural alphabet (2018), Sci. Rep., 8, 710 .